One subsystem of Published model iRS605_fixed, a genome-scale metabolic model of an organism that the file does not name: 2 reactions.
The model file names no subsystems; reactions are grouped by the subsystem or pathway that their identifiers have in BiGG, VMH, KEGG or MetaCyc, so a group may be only a fragment of its pathway.

reaction | equation | compartment | EC | gene rule | PMID
C-3 sterol keto reductase (4-methylzymosterol) | 4-Methylzymosterol intermediate 2 + H+ + Nicotinamide adenine dinucleotide phosphate - reduced -> 4alpha-Methylzymosterol + Nicotinamide adenine dinucleotide phosphate | cytosol | 1.1.1.270 | - | -
C-3 sterol keto reductase (zymosterol) | H+ + Nicotinamide adenine dinucleotide phosphate - reduced + zymosterol intermediate 2 -> Nicotinamide adenine dinucleotide phosphate + Zymosterol | cytosol | - | - | -

Subsystem: Sterol Metabolism